# NAD+ diphosphatase (Uncharacterized protein, nudt12, UniProt A0A1L8HR39)

Organism: not recorded

## Reactions catalysed
Nicotinic acid adenine dinucleotide + Water => Adenosine monophosphate + nicotinate β-D-ribonucleotide
NAD + Water => Adenosine monophosphate + Nicotinamide ribotide